# PDCD11 (programmed cell death 11)

Organism: Homo sapiens
Source: CollecTRI2
Regulator class: candidate transcription cofactor
Content: signed links from curated resources and from text mining of abstracts (ExTRI2); counts in brackets are statements of an increase or a decrease

Activated targets (3):
- FASLG (Fas ligand): ExTRI2, TRRUST (3 up, 0 down); PMID 14563113, 10229231
- CDC25C (cell division cycle 25C): ExTRI2; PMID 38062028
- CDK1 (cyclin dependent kinase 1): ExTRI2; PMID 38062028
